9beta-Pimara-7,15-dien-19-oate (cpd21382) in ModelSEED biochemistry

formula C20H29O2, charge -1, mass 302.0; SMILES C=C[C@]1(C)CC[C@@H]2C(=CC[C@@H]3[C@]2(C)CCC[C@]3(C)C(=O)[O-])C1; InChIKey MXYATHGRPJZBNA-BDUQCRIQSA-M

Synonyms: (-)-9beta-pimara-7,15-dien-19-oate; (1S,4aR,4bR,7R,10aR)-7-ethenyl-1,4a,7-trimethyl-1,2,3,4,4a,4b,5,6,7,8,10,10a-dodecahydrophenanthrene-1-carboxylate; (9beta)-pimara-7,15-dien-19-oate

KEGG C20149; MetaCyc CPD-13923; ChEBI 63659

Formed in:
- NADPH + O2 + 9beta-Pimara-7,15-dien-19-al => H2O + NADP + 9beta-Pimara-7,15-dien-19-oate (rxn16705, EC 1.14.13.144)
- 3 NADPH + 3 O2 + 2 H+ + 9beta-Pimara-7,15-diene => 4 H2O + 3 NADP + 9beta-Pimara-7,15-dien-19-oate (rxn16706, EC 1.14.13.144)
- 3 O2 + 9beta-Pimara-7,15-diene + 3 Reduced flavin <=> 4 H2O + 4 H+ + 3 Flavin + 9beta-Pimara-7,15-dien-19-oate (rxn42466)
- O2 + Reduced flavin + 9beta-Pimara-7,15-dien-19-al <=> H2O + 2 H+ + Flavin + 9beta-Pimara-7,15-dien-19-oate (rxn48026)
- 3 O2 + 9beta-Pimara-7,15-diene + 3 reduced [NADPH--hemoprotein reductase] <=> 4 H2O + 4 H+ + 9beta-Pimara-7,15-dien-19-oate + 3 oxidized [NADPH--hemoprotein reductase] (rxn50040)
- O2 + 9beta-Pimara-7,15-dien-19-al + reduced [NADPH--hemoprotein reductase] <=> H2O + 2 H+ + 9beta-Pimara-7,15-dien-19-oate + oxidized [NADPH--hemoprotein reductase] (rxn50043)
Consumed in:
- 9beta-Pimara-7,15-dien-19-oate <=> 3beta-Hydroxy-9beta-pimara-7,15-diene-19,6beta-olide (rxn15983)